MNXR194727: adenosylcobinamide-phosphate guanylyltransferase

Reaction: adenosylcob(III)inamide phosphate (MNXM1104880) + MjCobY-GTP complex (MNXM1137162) = MjCobY-GTP-AdoCbi-P complex (MNXM1137164)
Not balanced or not checked.
Compounds:
- adenosylcob(III)inamide phosphate (MNXM1104880; chebi:58502), C58H83CoN16O14P, charge -1, SMILES CC1=C2N3[C@H]([C@H](CC(N)=O)[C@@]2(C)CCC(=O)NC[C@@H](C)OP(=O)([O-])[O-])[C@]2(C)[N+]4=C(C(C)=C5[N+]6=C(C=C7[N+](=C1[C@@H](CCC(N)=O)C7(C)C)[Co-2]364C[C@H]1O[C@@H](N3C=NC4=C3N=CN=C4N)[C@H](O)[C@@H]1O)[C@@H](CCC(N)=O)[C@]5(C)CC(N)=O)[C@@H](CCC(N)=O)[C@]2(C)CC(N)=O
- MjCobY-GTP complex (MNXM1137162; sabiorkM:31375)
- MjCobY-GTP-AdoCbi-P complex (MNXM1137164; sabiorkM:31377)
EC numbers: 2.7.7.62 (adenosylcobinamide-phosphate guanylyltransferase)

The same reaction in each source database:
- SABIO-RK 15257: Adenosyl cobinamide phosphate + MjCobY-GTP complex = MjCobY-GTP-AdoCbi-P complex
